# SMAD
Organism: Homo sapiens
Source: Lambert2018, binding domain

Members (12):
- NFIA, NFIB, NFIC, NFIX, SMAD1, SMAD2, SMAD3, SMAD4, SMAD5, SMAD6, SMAD7, SMAD9